Pathway: L-isoleucine biosynthesis
Organism: Desulfosudis oleivorans (strain DSM 6200 / JCM 39069 / Hxd3) (Desulfococcus oleovorans)

Class: Amino-acid biosynthesis

Sub-pathway: L-isoleucine from 2-oxobutanoate
Step 2 of 4: Ketol-acid reductoisomerase (NAD(+)), gene Dole_2039, UniProt A8ZTR0, EC 1.1.1.382
  (2R)-2,3-dihydroxy-3-methylbutanoate + NAD(+) = (2S)-2-acetolactate + NADH + H(+) [RHEA:30627] PMID:25172159
  Cofactors: Mg(2+)
  Function: Involved in the biosynthesis of branched-chain amino acids (BCAA). Catalyzes an alkyl-migration followed by a ketol-acid reduction of (S)-2-acetolactate (S2AL) to yield (R)-2,3-dihydroxy-isovalerate. In the isomerase reaction, S2AL is rearranged via a Mg-dependent methyl migration to produce 3-hydroxy-3-methyl-2-ketobutyrate (HMKB). In the reductase reaction, this 2-ketoacid undergoes a metal-dependent reduction by NADH to yield (R)-2,3-dihydroxy-isovalerate.
  Evidence for the pathway: curator inference
Step 3 of 4: Dihydroxy-acid dehydratase, gene ilvD (Dole_2036), UniProt A8ZTQ7, EC 4.2.1.9
  (2R)-2,3-dihydroxy-3-methylbutanoate => 3-methyl-2-oxobutanoate + H2O [RHEA:24809]
  (2R,3R)-2,3-dihydroxy-3-methylpentanoate => (S)-3-methyl-2-oxopentanoate + H2O [RHEA:27694]
  Cofactors: [2Fe-2S] cluster, Mg(2+)
  Function: Functions in the biosynthesis of branched-chain amino acids. Catalyzes the dehydration of (2R,3R)-2,3-dihydroxy-3-methylpentanoate (2,3-dihydroxy-3-methylvalerate) into 2-oxo-3-methylpentanoate (2-oxo-3-methylvalerate) and of (2R)-2,3-dihydroxy-3-methylbutanoate (2,3-dihydroxyisovalerate) into 2-oxo-3-methylbutanoate (2-oxoisovalerate), the penultimate precursor to L-isoleucine and L-valine, respectively.
  Evidence for the pathway: by sequence model
